YNL144C (SGD:S000005088)
GO-CAM causal activity model. Organism: Saccharomyces cerevisiae S288C.

Annotated activities:
- MPF1 has no recorded molecular function [no data found: GO_REF:0000015]
- MPF1 has no recorded biological process [no data found: GO_REF:0000015]
Other statements:
- MPF1 (located in cytoplasmic side of mitochondrial outer membrane) [direct assay: PMID 40175596]
- MPF1 (located in mitochondrion) [high throughput direct assay: PMID 14576278]